Automatic matches of the figure's words to Homo sapiens gene names (unchecked): JAG1, SMAD3, HES1, HEY, VEGFA, AXIN2, COL1A1

Caption: Crosstalk between Wnt/β-catenin, Notch, and TGF-β signaling pathways during wound healing. During the inflammatory response, the Notch signaling pathway is activated and interacts with necrosis factor kappa B (NFκB) to induce production of interleukin-6 (IL-6) and tumor necrosis factor-α (TNF-α). The crosstalk between β-catenin and Notch has been reported from the onset of injury. However, it is unknown if this crosstalk is activated at the start of the inflammatory phase or start of the proliferative phase. Nevertheless, this crosstalk has been shown to activate expression of C-MYC and HES1, which are both expressed at the overlap of the inflammatory phase and proliferative phase. At the proliferative phase all three of these pathways are activated, possibly in a temporal manner. It has not been indicated if NICD directly binds to β-catenin for the crosstalk between these pathways. We hypothesize that there is temporal crosstalk between Notch (NICD) and β-catenin as transcriptional co-activators at the proliferative phase. Β-catenin is known to interact with SMAD3 however it is uncertain if this interaction occurs via CBP/p300 at both the proliferative and remodeling phases. Notch signaling has also been indicated to negatively regulate Wnt/β-catenin signaling during osteogenic proliferation, while Wnt/β-catenin inhibits Notch signaling during osteogenic differentiation. This interplay has however, not been shown in cutaneous wound repair. We hypothesize that this interplay is also involved in cutaneous wound repair in a temporal manner, where β-catenin inhibits Notch activity during tissue remodeling for the trans differentiation of fibroblasts to myofibroblasts as well as for formation of the new ECM for scar formation and wound closure
Paper: Targeting Wnt/β-catenin signaling and its interplay with TGF-β and Notch signaling pathways for the treatment of chronic wounds. Dimakatso B. Gumede, et al. Cell Commun Signal. 2024;22(NA). PMC11046856, F4
Pathway figure: Crosstalk between Wnt/Beta-catenin, Notch, and TGFB signaling pathways during wound healing
